Cell envelope stress proteins (controlled by SigM, V, W, X, Y) (part 2 of 2)

Organism: Bacillus subtilis 168
Source: SubtiWiki functional category

Genes and their functions (part 2 of 2):
- radC (BSU_28040): DNA repair
   product: probable DNA repair protein
   modification: phosphorylated on Arg-59 [PMID 22517742]
   localization: cytoplasm (Homogeneous) [PMID 16479537]
- rapD (BSU_36380): control of comA-dependent gene expression
   product: response regulator aspartate phosphatase
   reaction: control of comA-dependent gene expression [PMID 17227471]
- recU (BSU_22310): DNA repair/ recombination and chromosome segregation
   product: Holliday junction resolvase
   reaction: binds Holliday junctions with high affinity [PMID 24770420]; inhibits recA filament growth, facilitates recA disassembly from preformed filaments [PMID 30050509]; endonucleolytic cleavage at a junction such as a reciprocal single-stranded crossover between two homologous DNA duplexes (Holliday junction) (according to UniProt); promotes a net recA disassembly from viral ssDNAs not homologous to the host genome [PMID 31876108]
   effectors: recU-mediated Holliday junction resolution is stimulated by ruvB-ATP [PMID 24770420]; disA [PMID 34768753]
- rodA (BSU_38120): control of cell shape and elongation
   product: SEDS family peptidoglycan glycosyltransferase
   reaction: principal peptidoglycan glycosyltransferase of the elongasome [PMID 27525505]; [GlcNAc-(1→4)-Mur2Ac(oyl-L-Ala-γ-D-Glu-L-Lys-D-Ala-D-Ala)](n)-diphospho-di-trans,octa-cis-undecaprenol + β-D-GlcNAc-(1→4)-Mur2Ac(oyl-L-Ala-γ-D-Glu-L-Lys-D-Ala-D-Ala)-diphospho-di-trans,octa-cis-undecaprenol => [GlcNAc-(1→4)-Mur2Ac(oyl-L-Ala-γ-D-Glu-L-Lys-D-Ala-D-Ala)](n+1)-diphospho-di-trans-octa-cis-undecaprenol + di-trans,octa-cis-undecaprenyl diphosphate + H+ (according to UniProt)
   localization: integral membrane protein [PMID 21636744]; forms circumferentially moving patches [PMID 21636744]; localization depends on mreB [PMID 26679002]
   essential: yes
- rsiV (BSU_27130): control of sigV activity
   product: anti-sigma factor to sigV
   reaction: binds and thus inactivates sigV
   effectors: RsiV directly binds lysozyme [PMID 25275625]; upon exposure to lysozyme, the extracellular domain of rsiV is cleaved off by sipS and SipT (between A66 and M67), subsequently the N-terminal part of the protein is subject to intramemrane proteolysis by rasP [PMID 29358498, 25275625, 23687273]
   localization: membrane [PMID 23687273]
- rsiW (BSU_01740): control of sigW activity
   product: anti-sigW
   effectors: degraded by rasP and prsW under conditions of alkali shock or in the presence of antimicrobial peptides, respectively. This results in the release of sigW
   localization: cell membrane (according to UniProt)
- rsiX (BSU_23090): control of sigX activity
   product: anti-sigX
   localization: cell membrane (according to UniProt)
- sasA (BSU_38480): ppGpp synthesis independent from stringent response
   product: (p)ppGpp synthetase
   reaction: ATP + GTP => AMP + ppGpp (according to UniProt)
- sbp (BSU_15270): unknown
   localization: cell membrane (according to UniProt)
- secDF (BSU_27650): protein secretion
   product: preprotein translocase subunit (ATPase)
   localization: membrane [PMID 18763711]
- sigM (BSU_09520): adaptation to inhibitors of peptidoglycan synthesis
   product: RNA polymerase ECF-type sigma factor sigM
   effectors: expression of csbB in the absence of yfhO causes constitutive activation of sigM [PMID 23632331]; shortage of available bactoprenol causes sigM activation [PMID 23632331]; antibiotics that block UndP recycling result in activation of SigM [PMID 38683856]; SigM is released from the YhdL-YhdK complex upon undecaprenyl-phosphate limitation [PMID 38683856]
- sigV (BSU_27120): resistance to lytic enzymes
   product: RNA polymerase ECF-type sigma factor SigV
   effectors: activity is controlled by the interaction with rsiV, proteolytic degradation of rsiV releases active sigV [PMID 23687273]
- sigW (BSU_01730): adaptation to membrane-active compounds
   product: RNA polymerase ECF-type sigma factor SigW
   effectors: rsiW acts as antagonist of SigW (anti-SigW)
- sigX (BSU_23100): resistance to cationic antimcrobial peptides
   product: RNA polymerase ECF-type sigma factor SigX
   localization: cell membrane (according to UniProt)
- sigY (BSU_38700): maintenance of the SP prophage
   product: RNA polymerase ECF-type sigma factor SigY
- spo0M (BSU_08760): sporulation
   effectors: the protein is degraded by the ftsH metalloprotease [PMID 22142536]
   localization: scattered distribution pattern in cells, appearing near the cell poles and the septum region [PMID 28234965]
- sppA (BSU_29530): resistance to lantibiotics
   product: signal peptide protease
   reaction: serine protease that functions to cleave the remnant signal peptides left behind after protein secretion and cleavage by signal peptidases
   localization: cell membrane [PMID 33028682, 22472423]
- sppI (BSU_29520): inhibition of sppA protease activtiy
   product: sppA regulator protein
   reaction: binds to and thereby inhibits sppA [PMID 33028682]
   localization: cell membrane [PMID 33028682]
- spx (BSU_11500): negative and positive regulator of many genes
   product: transcriptional regulator Spx
   reaction: transcriptional regulator of many genes in response to thiol specific oxidative stress (transcription activator of trxA and trxB); in addition, Spx inhibits transcription by binding to the C-terminal domain of the alpha subunit of RNAP (rpoA), disrupting complex formation between RNAP and certain transcriptional activator proteins like resD and comA; in response to thiol specific oxidative stress, Spx can also activate transcription, making it a general regulator that exerts both positive and negative control over transcription initiation; involved in competence regulation [PMID 11703662]; inhibits expression of translation-related genes during heat stress [PMID 30480837]
   modification: Cysteine oxidation of CXXC motif; phosphorylation on R14, R91, R100, R112 by McsB, dephosphosphorylation by YwlE [PMID 30962353]
   localization: cytoplasm (according to UniProt)
- tagT (BSU_35840): transfer of anionic cell wall polymers from lipid-linked precursors to peptidoglycan
   product: phosphotransferase, responsible for attachment of anionic polymers to peptidoglycan
   cofactors: Mg2+ [PMID 29107701, 21964069]
   localization: cytoplasmic membrane (with extracytoplasmic catalaytic domain) [PMID 21964069]; extracellular (signal peptide) [PMID 18957862]
- tagU (BSU_35650): transfer of anionic cell wall polymers from lipid-linked precursors to peptidoglycan
   product: phosphotransferase, responsible for attachment of anionic polymers to peptidoglycan
   cofactors: Mg2+ [PMID 29107701, 21964069]
   localization: cytoplasmic membrane (with extracytoplasmic catalaytic domain) [PMID 21964069]
- tilS (BSU_00670): tRNA modification, control of ftsH expression
   product: tRNAIle-lysidine synthetase
   EC: 6.3.4.19
   reaction: modifies C34 at the wobble position of tRNA2Ile to lysidine; ATP + cytidine34 in tRNAIle2 + L-lysine => AMP + diphosphate + H+ + lysidine34 in tRNAIle2 (according to UniProt)
   localization: Cytoplasm (Homogeneous) [PMID 16479537]
   essential: yes
- ugtP (BSU_21920): synthesis of glucolipids and anchoring of lipoteichoic acid, inhibition of ftsZ assembly
   product: UDP-glucose diacylglycerol glucosyltransferase
   EC: 2.4.1.315
   reaction: 1,2-diacyl-3-O-(β-D-glucopyranosyl)-sn-glycerol + UDP-α-D-glucose => 1,2-diacyl-3-O-(β-D-Glc-(1→6)-β-D-Glc)-sn-glycerol + H+ + UDP (according to UniProt); 1,2-diacyl-3-O-(β-D-Glc-(1→6)-β-D-Glc)-sn-glycerol + UDP-α-D-glucose => 1,2-diacyl-3-O-(β-D-Glc-(1→6)-β-D-Glc-(1→6)-β-D-Glc)-sn-glycerol + H+ + UDP (according to UniProt); 1,2-diacyl-sn-glycerol + UDP-α-D-glucose => 1,2-diacyl-3-O-(β-D-glucopyranosyl)-sn-glycerol + H+ + UDP (according to UniProt); the interaction with ftsZ results in inhibition of cell division and an increase of cell size [PMID 22931116]
   effectors: oligomerization of ugtP is inhibited by UDP-Glc and by interaction with ftsZ [PMID 22931116]; the amounts of ugtP are reduced about threefold during growth with poor carbon sources due to clpP-dependent degradation (this requires most likely clpX as the chaperone, but clpC and clpE are also effective) [PMID 29625553]
   localization: membrane-bound protein, self-assembles into tightly wound spirals in vitro [PMID 17662947]; under nutrient rich conditions (increased concentration of UDP-Glc): throughout the cell, concentrated at the cell poles and/or the cytokinetic ring, interaction with ftsZ [PMID 22931116]; under nutrient poor conditions: forms punctate foci (oligomers), no interaction with ftsZ [PMID 22931116]
- upsH (BSU_22980): maintainance of the pool of undecaprenyl phosphate
   product: undecaprenyl-diphosphate teichoic acid hydrolase
- uptA (BSU_18190): recycling of undecaprenyl phosphate for peptidoglycan and teichoic acid biosynthesis
   product: undecaprenyl phosphate transporter A
   reaction: flips surface-exposed undecaprenyl phosphate to the cytoplasmic side [PMID 36450357]
   localization: cell membrane [PMID 36450357]
- ushA (BSU_23830): maintainance of the pool of undecaprenyl phosphate
   product: undecaprenyl-monophosphate sugar hydrolase
- xpaC (BSU_00250): unknown
- yaaN (BSU_00260): unknown
- yacC (BSU_00710): unknown
   product: putative disulfide bond chaperone
   localization: cytoplasm (according to UniProt)
- yacL (BSU_00890): survival of salt and ethanol stresses
- ybfO (BSU_02310): unknown
   localization: extracellular (signal peptide) [PMID 18957862]
- ybfP (BSU_02320): unknown
- ybfQ (BSU_02330): unknown
- ybgB (BSU_02380): unknown
   localization: cell membrane (according to UniProt)
- yceC (BSU_02890): unknown
   localization: cytoplasm (according to Swiss-Prot)
- yceD (BSU_02900): required for survival of ethanol stress
   localization: membrane associated [PMID 18763711]
- yceE (BSU_02910): required for survival of ethanol stress and at low temperatures
   modification: phosphorylated on Arg-10 [PMID 22517742]
- yceG (BSU_02930): survival of ethanol stress
- yceH (BSU_02940): unknown
- ycgQ (BSU_03240): unknown
   localization: cell membrane (according to UniProt)
- ycgR (BSU_03250): unknown
   localization: cell membrane (according to UniProt)
- ydbS (BSU_04590): confers resistence against antimicrobial compounds from B. amyloliquefaciens
   localization: cell membrane (according to UniProt)
- ydbT (BSU_04600): confers resistence against antimicrobial compounds from B. amyloliquefaciens
   localization: cell membrane (according to UniProt)
- ydjG (BSU_06190): targeting of pspA
   localization: cell membrane [PMID 34777311]
- ydjH (BSU_06200): targeting of pspA
   localization: cell membrane [PMID 34777311]
- ydjI (BSU_06210): targeting of pspA
   reaction: membrane localization of pspA (together with ydjG and ydjH) [PMID 34777311]
   localization: cell membrane (fluid regions) (via ydjG and ydjH)) [PMID 34777311]
- ydjO (BSU_06270): unknown
   modification: phosphorylated on Arg-7 [PMID 22517742]
- ydjP (BSU_06280): unknown
- yeaA (BSU_06290): unknown
- yebC (BSU_06380): unknown
   localization: cell membrane (according to UniProt)
- yfhL (BSU_08580)
   product: resistence protein (against toxic peptide sdpC)
   localization: cell membrane (according to UniProt)
- yfhM (BSU_08590): survival of ethanol stress
   product: epoxide hydrolase
- yfhO (BSU_08610): lipoteichoic acid glycosylation
   product: glycosyltransferase
   reaction: moves GlcNAc sugar moieties from a C55-P intermediate onto the lipoteichoic acid backbone on the outside of the cell [PMID 29343515]
   localization: cell membrane, with large extracellular loop [PMID 29343515]
- yfnI (BSU_07260): biosynthesis of lipoteichoic acid
   product: minor lipoteichoic acid synthetase
   modification: phosphorylation on (Thr-311 OR Ser-312) [PMID 17218307]; can be phosphorylated by prkC on Thr-297 in vitro [PMID 30478337]
   localization: extracellular (signal peptide) [PMID 18957862]
- yhdK (BSU_09500): control of sigM activity
   product: anti-sigM protein
   localization: cell membrane [PMID 14993308]
- yhdL (BSU_09510): control of sigM activity
   product: anti-sigM protein
   localization: cell membrane [PMID 14993308]
   essential: yes
- yjbC (BSU_11490): survival of paraquat stress
- yjoB (BSU_12420): unknown
   product: putative substrate-specific molecular chaperone
- yknW (BSU_14340): resistence against sdpC toxin
   product: modulator of ABC transporter assembly
   localization: cell membrane (according to UniProt), membrane [PMID 18763711]
- yknX (BSU_14350): resistence against sdpC toxin
   product: ABC-type antimicrobial peptide exporter (permease)
   localization: membrane protein with a large extracytoplasmic domain  [PMID 22707703]
- yknY (BSU_14360): resistance to sdpC toxin
   product: ABC transporter (ATP-binding protein, exporter)
   localization: membrane associated (via yknZ) [PMID 10092453]
- yknZ (BSU_14370): resistence against sdpC toxin
   product: ABC transporter (permease)
   localization: cell membrane (according to UniProt)
- ylxW (BSU_15250): unknown
- ylxX (BSU_15260): unknown
   localization: cell membrane (according to UniProt)
- yoaF (BSU_18580): unknown
- yoaG (BSU_18590): unknown
- yobJ (BSU_18980): unknown
- yozO (BSU_19290): unknown
- ypuA (BSU_23370): unknown
   localization: cytoplasm (according to Swiss-Prot)
- ypuD (BSU_23300): unknown
   product: putative intramembrane metalloprotease
- yqeZ (BSU_25390): resistance against sublancin
   product: NfeD family protein NfeD1b, serine protease
   localization: forms patch-like structures all around in the cell membrane [PMID 22753055]
- yqfB (BSU_25370): resistance against sublancin
   product: resistence protein (against sublancin)
   localization: cell membrane [PMID 22753055]
- yrhH (BSU_27180): unknown
- yrhJ (BSU_27160): fatty acid metabolism
   product: NADPH-cytochrome P450 reductase
   EC: 1.6.2.4
   reaction: hydroxylates medium-chain fatty acids in subterminal positions [PMID 14741768]; organic molecule + O2 + reduced [NADPH—hemoprotein reductase] => alcohol + H+ + H2O + oxidized [NADPH—hemoprotein reductase] (according to UniProt); NADPH + 2 oxidized [cytochrome P450] => H+ + NADP+ + 2 reduced [cytochrome P450] (according to UniProt)
   localization: cytoplasm (according to UniProt)
- yrhK (BSU_27150): unknown
   localization: cell membrane (according to UniProt)
- ysdB (BSU_28830): survival of heat stress
   localization: integral membrane protein [PMID 16816000]
- ythP (BSU_30010): unknown
   product: ABC transporter (ATP-binding protein)
- ythQ (BSU_30000): unknown
   product: ABC transporter (membrane protein)
   localization: cell membrane (according to UniProt)
- ytpA (BSU_30510): lipid degradation
   product: phospholipase
   reaction: cleaves fatty acids from the 2 position of phosphatidylglycerol [PMID 11796336]
- ytpB (BSU_30500): C35 terpenoid biosynthesis
   product: tetraprenyl-beta-curcumene synthase
   reaction: all-trans-heptaprenyl diphosphate => diphosphate + tetraprenyl-β-curcumene (according to UniProt)
- yuaF (BSU_31020): involved in the control of membrane fluidity
   product: NfeD family protein NfeD2
   reaction: sigW-dependent expression of fabF and the yuaF-floT-yuaI operon result in reduced membrane fluidity [PMID 21542858, 22178969]
   localization: cell membrane, in focal structures [PMID 22753055]
- yuaI (BSU_31000): unknown
   reaction: sigW-dependent expression of fabF and the yuaF-floT-yuaI operon result in reduced membrane fluidity [PMID 21542858, 22178969]
- yvlA (BSU_35130): unknown
   localization: cell membrane (according to UniProt)
- yvlB (BSU_35120): unknown
- yvlC (BSU_35110): resistance to nisin
   localization: cell membrane
- yvlD (BSU_35100): unknown
   localization: cell membrane [PMID 35604119]
- ywbO (BSU_38250): unknown
- ywnJ (BSU_36540): unknown
   localization: cell membrane (according to UniProt)
- ywrE (BSU_36090): unknown
   localization: cell membrane (according to UniProt)
- yxjI (BSU_38940): unknown
- yxlC (BSU_38690): control of sigY activity
   product: putative anti-sigY protein
   localization: cell membrane (according to UniProt)
   essential: yes
- yxlD (BSU_38680): negative regulation of sigY-directed transcription of the sigY operon
- yxlE (BSU_38670): unknown
- yxlF (BSU_38660): unknown
   product: ABC transporter (ATP-binding protein)
- yxlG (BSU_38650): unknown
   product: ABC transporter (membrane protein)
   localization: cell membrane (according to UniProt)
- yxzE (BSU_38790): unknown
